Pathway figure: Impact of the Tumor Microenvironment on Macrophage Polarization in Cancer Metastatic Progression
Paper: The Impact of the Tumor Microenvironment on Macrophage Polarization in Cancer Metastatic Progression. Huogang Wang, et al. Int J Mol Sci. 2021 Jun;22(12):6560. PMC8235734, F4
Automatic matches of the figure's words to Homo sapiens gene names (unchecked): CCR2, CCL2, CXCR4, CXCL12, TAM, TLR7, CSF1, CD47

Caption: TAM-targeted therapy in tumors. Targeting TAM strategies consists of (a) the inhibition of the recruitment of macrophages to tumor mass; (b) reprogramming TAMs into M1-like macrophages to strengthen antitumor ability (c) the activation of “phagocytic checkpoint” to restore macrophage phagocytic function; and (d) targeting cGAS-STING pathway in TAMs is a potential anti-tumor approach.
